Enzyme: precorrin-2 dehydrogenase
EC 1.3.1.76
Class: Oxidoreductases > Acting on the CH-CH group of donors > With NAD+ or NADP+ as acceptor
Systematic name: precorrin-2:NAD+ oxidoreductase
Also called: Met8p; SirC; CysG

## Reaction
* precorrin-2 + NAD+ = sirohydrochlorin + NADH + H+

## Reactions in KEGG
* Precorrin 2 + NAD+ <=> Sirohydrochlorin + NADH + H+ (R03947)

## Substrates
* precorrin 2; NAD+

## Products
* sirohydrochlorin; NADH; H+

## Pathways
* Porphyrin metabolism (map00860)
* Metabolic pathways (map01100)
* Biosynthesis of secondary metabolites (map01110)
* Microbial metabolism in diverse environments (map01120)

## Comment
* This enzyme catalyses the second of three steps leading to the formation of siroheme from uroporphyrinogen III. The first step involves the donation of two S-adenosyl-L-methionine-derived methyl groups to carbons 2 and 7 of uroporphyrinogen III to form precorrin-2 (EC 2.1.1.107, uroporphyrin-III C-methyltransferase) and the third step involves the chelation of ferrous iron to sirohydrochlorin to form siroheme (EC 4.99.1.4, sirohydrochlorin ferrochelatase). In Saccharomyces cerevisiae, the last two steps are carried out by a single bifunctional enzyme, Met8p. In some bacteria, steps 1-3 are catalysed by a single multifunctional protein called CysG, whereas in Bacillus megaterium, three separate enzymes carry out each of the steps, with SirC being responsible for the above reaction.

## Orthologs
* precorrin-2 dehydrogenase (sirC, K24866)
* precorrin-2 dehydrogenase / sirohydrochlorin ferrochelatase (MET8, K02304): budding yeast MET8
* uroporphyrin-III C-methyltransferase / precorrin-2 dehydrogenase / sirohydrochlorin ferrochelatase (cysG, K02302): E. coli cysG

## History
* EC 1.3.1.76 created 2004

## References
* Schubert HL et al. The structure of Saccharomyces cerevisiae Met8p, a bifunctional dehydrogenase and ferrochelatase. EMBO J 21:2068-75 (2002) PMID:11980703
* Warren MJ et al. The biosynthesis of adenosylcobalamin (vitamin B12). Nat Prod Rep 19:390-412 (2002) PMID:12195810
